PAQR8, progestin and adipoQ receptor family member VIII (Homo sapiens)

Lipid-related gene in the LIPID MAPS Proteome Database (LMP001562). Gene ID 85315. UniProt Q8TEZ7.

Synonyms: C6orf33; LMPB1; MPRB
Map Location: 6p12.1
GO component: integral component of membrane (IEA)
Domains: AdipoR/Haemolysin-III-related